Pathway figure: Differentially expressed genes related to plant hormone pathways in CMPG1-VOE and susceptible receptor Yangmai 158 from 1 hai to 24 hai by Bgt infection
Paper: The Regulatory Network of CMPG1-V in Wheat–Blumeria graminis f. sp. tritici Interaction Revealed by Temporal Profiling Using RNA-Seq. Jia Liu, et al. Int J Mol Sci. 2020 Sep;21(17):5967. PMC7504233, F4

Caption: Differentially expressed genes related to plant hormone pathways in CMPG1-VOE and susceptible receptor Yangmai 158 from 1 hai to 24 hai by Bgt infection. (a) ABA pathway; (b) SA pathway; (c) JA pathway; (d) ET pathway. Heat map showing the gene expression. The colors blue, white, and red represent low, medium, and high expression levels, respectively. Y represents Yangmai 158, C represents CMPG1-VOE. Genes with the regulation ratio log ≥ 2 or ≤−2 were selected.
